MNXR191688: 2-heptyl-4(1H)-quinolone synthase

Reaction: octanoyl-CoA (MNXM1093479) + (2-aminobenzoyl)acetate (MNXM162517) + H(+) (MNXM1) = 2-heptyl-4-quinolone (MNXM1112494) + CO2 (MNXM13) + CoA (MNXM727276) + H2O (WATER)
Mass and charge balanced.
Compounds:
- octanoyl-CoA (MNXM1093479; chebi:57386), C29H46N7O17P3S, charge -4, SMILES CCCCCCCC(=O)SCCNC(=O)CCNC(=O)[C@H](O)C(C)(C)COP(=O)([O-])OP(=O)([O-])OC[C@H]1O[C@@H](N2C=NC3=C2N=CN=C3N)[C@H](O)[C@@H]1OP(=O)([O-])[O-]
- (2-aminobenzoyl)acetate (MNXM162517; chebi:131446), C9H8NO3, charge -1, SMILES NC1=C(C(=O)CC(=O)[O-])C=CC=C1
- H(+) (MNXM1; mnx:PROTON), H, charge 1, SMILES [H+]
- 2-heptyl-4-quinolone (MNXM1112494; metacycM:CPD-12836), C16H21NO, charge 0, SMILES CCCCCCCC1=CC(=O)C2=C(C=CC=C2)N1
- CO2 (MNXM13; chebi:16526), CO2, charge 0, SMILES O=C=O
- CoA (MNXM727276; chebi:57287), C21H32N7O16P3S, charge -4, SMILES CC(C)(COP(=O)([O-])OP(=O)([O-])OC[C@H]1O[C@@H](N2C=NC3=C2N=CN=C3N)[C@H](O)[C@@H]1OP(=O)([O-])[O-])[C@@H](O)C(=O)NCCC(=O)NCCS
- H2O (WATER; mnx:WATER), H2O, charge 0, SMILES [H]O[H]
EC numbers: 2.3.1.230 (2-heptyl-4(1H)-quinolone synthase)

The same reaction in each source database:
- MetaCyc RXN-17711: octanoyl-CoA + (2-aminobenzoyl)acetate + H+ => 2-heptyl-4-quinolone + coenzyme A + CO2 + H2O
